MNXR160363: Delta-6 desaturase (18:1(9Z)/18:3(6Z,9Z,12Z))(PC sn-2)

Reaction: Phosphatidylcholine(18:1(9Z)/18:2(9Z,12Z)) (MNXM1093766) + 2 NADH (MNXM10) + 2 Ferricytochrome b5 (MNXM726596) + O2 (MNXM735438) = Phosphatidylcholine(18:1(9Z)/18:3(6Z,9Z,12Z)) (MNXM1093768) + 2 Ferrocytochrome b5 (MNXM726614) + 2 NAD(+) (MNXM8) + 2 H2O (WATER)
Not balanced or not checked.

The same reaction in each source database:
- BiGG PCD6DS_OLE_GLNA_sn2_c (Delta-6 desaturase (18:1(9Z)/18:3(6Z,9Z,12Z))(PC sn-2)): 2 H2O H2O + 2 Nicotinamide adenine dinucleotide + 2 Ferrocytochrome b5 + Phosphatidylcholine(18:1(9Z)/18:3(6Z,9Z,12Z)) = 2 Nicotinamide adenine dinucleotide - reduced + O2 O2 + 2 Ferricytochrome b5 + Phosphatidylcholine(18:1(9Z)/18:2(9Z,12Z))
